Reaction catalysed:
- ATP + H2O + teichoic acidSide 1 = ADP + phosphate + teichoic acidSide 2

Swiss-Prot proteins (26 in 26 organisms):
- Bacillus anthracis: tagH (Q81K31)
- Bacillus cereus (strain ZK / E33L): tagH (Q630Y3)
- Bacillus licheniformis (strain ATCC 14580 / DSM 13 / JCM 2505 / CCUG 7422 / NBRC 12200 / NCIMB 9375 / NCTC 10341 / NRRL NRS-1264 / Gibson 46): tagH (Q65E84)
- Bacillus subtilis (strain 168): tagH (P42954)
- Enterococcus faecalis (strain ATCC 700802 / V583): tagH (Q831L8)
- Lactiplantibacillus plantarum (strain ATCC BAA-793 / NCIMB 8826 / WCFS1) (Lactobacillus plantarum): tagH (Q88ZH4)
- Lactococcus lactis subsp. lactis (strain IL1403) (Streptococcus lactis): tagH (Q9CH26)
- Levilactobacillus brevis (strain ATCC 367 / BCRC 12310 / CIP 105137 / JCM 1170 / LMG 11437 / NCIMB 947 / NCTC 947) (Lactobacillus brevis): tagH (Q03SI5)
- Listeria innocua serovar 6a (strain ATCC BAA-680 / CLIP 11262): tagH (Q92CV8)
- Listeria monocytogenes serotype 4b (strain F2365): tagH (Q720Z5)
- Listeria monocytogenes serovar 1/2a (strain ATCC BAA-679 / EGD-e): tagH (Q8Y843)
- Shouchella clausii (strain KSM-K16) (Alkalihalobacillus clausii): tagH (Q5WCL2)
- Staphylococcus aureus: tagH (Q9LC44)
- Staphylococcus aureus (strain COL): tagH (Q5HI31)
- Staphylococcus aureus (strain MRSA252): tagH (Q6GJ33)
- Staphylococcus aureus (strain MSSA476): tagH (Q6GBJ3)
- Staphylococcus aureus (strain MW2): tagH (Q8NXS6)
- Staphylococcus aureus (strain Mu50 / ATCC 700699): tagH (Q7A2W2)
- Staphylococcus aureus (strain N315): tagH (Q7A713)
- Staphylococcus aureus (strain NCTC 8325 / PS 47): tagH (Q2G2L1)
- Staphylococcus aureus (strain USA300): tagH (Q2FJ01)
- Staphylococcus aureus (strain bovine RF122 / ET3-1): tagH (Q2YSU3)
- Staphylococcus epidermidis (strain ATCC 12228 / FDA PCI 1200): tagH (Q8CTM4)
- Staphylococcus epidermidis (strain ATCC 35984 / DSM 28319 / BCRC 17069 / CCUG 31568 / BM 3577 / RP62A): tagH (Q5HR97)
- Staphylococcus haemolyticus (strain JCSC1435): tagH (Q4L459)
- Staphylococcus saprophyticus subsp. saprophyticus (strain ATCC 15305 / DSM 20229 / NCIMB 8711 / NCTC 7292 / S-41): tagH (Q49VI3)

This is EC 7.5.2.4, ABC-type teichoic-acid transporter.
Other names: teichoic-acid-transporting ATPase
Class: Translocases (EC 7.-.-.-) > Catalysing the translocation carbohydrates and their derivatives (EC 7.5.-.-) > Linked to the hydrolysis of a nucleoside triphosphate (EC 7.5.2.-)
Comments:
- An ATP-binding cassette (ABC) type transporter, characterized by the presence of two similar ATP-binding domains/proteins and two integral membrane domains/proteins.
- Does not undergo phosphorylation during the transport process.
- An enzyme found in Gram-positive bacteria that exports teichoic acid.
- Formerly EC 3.6.3.40.
